SynGO synapse annotation of Cacng4
Organism: Rattus norvegicus
Type: Gene Ontology causal activity model
Rationale: TARP γ-4 is an integral membrane protein found in the postsynaptic density membrane. Fig. 6A: "TARPs colocalize with AMPARs at excitatory synapses." Subcellular fractionation and western blot analysis showed TARP γ-4 is enriched in synaptosomes and is resistant to extraction from synaptic membranes with Triton X-100 (PSDI-II fractions), indicating a strong association with the PSD. 'integral component of postsynaptic density membrane (GO:0099061)' is based on (1) the transmembrane topology of the TARP γ-4 and (2) the known interaction with AMPARs (plasma membrane proteins) at the PSD (3) TARP γ-4 regulation the decay of synaptic AMPAR currents in cerebellar granule cells (see BP annotation)... Experimental description: From text: "To determine the cellular distribution of the TARPs, we performed in situ hybridization on sagittal and coronal sections of adult rat brain with 35S-labeled antisense probes, which revealed.." "...We also explored the developmental course of TARP expression during rat ontogeny. Western blotting of brain cerebral cortex homogenates shows that.."

Annotated activities:
1. activity of Cacng4 [cell fractionation, immunodetection assay, qualitative western immunoblotting: PMID 12771129]
   occurs in: postsynaptic density membrane (part of glutamatergic synapse (part of cerebral cortex)) [PMID 12771129]

Gene products: Cacng4